Organism: Homo sapiens
Source: CellChatDB, pathway

Members (8):
1. OPRD1, OPRK1, OPRL1, OPRM1, PDYN, PENK, PNOC, POMC

Category: OPIOID